UGT1A6 (Homo sapiens): relations recorded in KEGG
Pathway Commons derived these pairs by rule from the database's reactions. Any PMIDs belong to those reactions, and may not test the pair.

UGT1A6 catalyses a step that follows the step catalysed by ENTPD3; EXTL3; GBGT1; GCNT3; GCNT4; PLOD3; PNPT1.
UGT1A6 catalyses a step that precedes the step catalysed by AK3; ENTPD3; ENTPD5; EXTL3; GBGT1; GCNT3; GCNT4; PLOD3; PNPT1.